Release of G Proteins
Key event 1426, AOP-Wiki

Level of organisation: Cellular
Upstream events: Mu Opioid Receptor Agonism; Serotonin 1A Receptor Agonism
Downstream events: Opening of G protein gated inward rectifying K channels; Inhibition of N-type Ca ion channels

Part of:
- Mu Opioid Receptor Agonism leading to Analgesia via K Channel Opening (AOP 233, as key event)
- Mu Opioid Receptor Agonism leading to Analgesia via Ca Channel Inhibition (AOP 234, as key event)
- Serotonin 1A Receptor Agonism leading to Anti-depressant Activity via K Channel Opening (AOP 235, as key event)
- Serotonin 1A Receptor Agonism leading to Anti-depressant Activity via Ca Channel Inhibition (AOP 236, as key event)